ATP-sensitive inward rectifier potassium channel 12 (gene KCNJ12, UniProt Q14500, HMDBP08736, locus 17p11.2); also called IRK-2, Inward rectifier K(+) channel Kir2.2, Inward rectifier K(+) channel Kir2.2v, Potassium channel, inwardly rectifying subfamily J member 12

Organism: Homo sapiens
Location: Membrane; Multi-pass membrane protein
General function: Involved in inward rectifier potassium channel activity
Specific function: Probably participates in establishing action potential waveform and excitability of neuronal and muscle tissues. Inward rectifier potassium channels are characterized by a greater tendency to allow potassium to flow into the cell rather than out of it. Their voltage dependence is regulated by the concentration of extracellular potassium; as external potassium is raised, the voltage range of the channel opening shifts to more positive voltages. The inward rectification is mainly due to the blockage of outward current by internal magnesium. Can be blocked by extracellular barium and cesium
Domains: IRK (PF01007), IRK_N (PF08466)

Associated metabolites:
Magnesium; Dofetilide (PMID 8700146)

Gene Ontology:
Component: membrane; cell part
Function: substrate-specific transmembrane transporter activity; inward rectifier potassium channel activity; voltage-gated potassium channel activity; potassium channel activity; cation channel activity; ion channel activity; ion transmembrane transporter activity; transmembrane transporter activity; transporter activity
Process: cation transport; ion transport; transport; establishment of localization; monovalent inorganic cation transport; potassium ion transport

References:
PMID 15489334, PMID 18669648, PMID 7859381, PMID 8647284, PMID 12417321, PMID 9430667